Organism: Homo sapiens

Complexes listed under this subunit:
- CAB39, [this subunit] x2 [PDB; PDB:4o27]
- CAB39L x2, [this subunit] x2 [PDB; PDB:3zhp]
- HT_SC_Cluster208: STK25, LRRC57, STK26, [this subunit] [Compleat]
- [this subunit] x2 [PDB; PDB:8qlr, PDB:8bzj, PDB:3a7g, PDB:4qo9, PDB:7b35, PDB:3a7h]
- Hym1p/Kic1p/Sog2p complex: STK25, LRRC57, CAB39L, STK26, CAB39, [this subunit] [Compleat; PMID 12972564]

Subunit: STK24